Causal activity model. Organism: Danio rerio.

1. activity of zmat2 [PMID 32247068]
   is causally upstream of or within pectoral fin development [PMID 32247068]
2. activity of zmat2 [PMID 32247068]
   is causally upstream of or within dorsal/ventral pattern formation [PMID 32247068]

Gene products: zmat2

Model: enabled by zmat2 Drer